Type: protein
Organism: Homo sapiens

Targets:
- [this protein] up-regulates the activity of Cullin 1-RBX1-Skp1 (complex) by binding. PMID 25585578
- [this protein] up-regulates the activity of RAD51 by binding. PMID 25585578

Regulator: FBH1
Identifier: Q8NFZ0
Protein name: F-box DNA helicase 1